Compound: 3-((3-Cholamidopropyl)dimethylammonium)-1-propanesulfonate
KEGG compound C11321
Also called: CHAPS

Properties
- Formula: C32H58N2O7S
- Exact mass: 614.3965
- Mol weight: 614.88

Cross-references
- CAS: 75621-03-3
- PubChem: 13496
- ChEBI: 1418
- PDB-CCD: CPS[PDBj]
- NIKKAJI: J247.112D
